Reaction: Undecaprenyl phosphate + UDP-N-acetylmuramoyl-L-alanyl-D-glutamyl-L-lysyl-D-alanyl-D-alanine <-> UMP + Undecaprenyl-diphospho-N-acetylmuramoyl-L-alanyl-D-glutamyl-L-lysyl-D-alanyl-D-alanine (SABIO-RK)
MetaNetX Reaction: MNXR102371

Staphylococcus aureus: phospho-N-acetylmuramoyl-pentapeptide-transferase (EC 2.7.8.13), mraY (Q5HGP9). Source: On the specificity of phospho-N-acetylmuramyl-pentapeptide translocase. The peptide subunit of uridine diphosphate-N-actylmuramyl-pentapeptide (PMID 4208473).
  UDP-N-acetylmuramoyl-L-alanyl-D-glutamyl-L-lysyl-D-alanyl-D-alanine + Undecaprenyl phosphate => UMP + Undecaprenyl-diphospho-N-acetylmuramoyl-L-alanyl-D-glutamyl-L-lysyl-D-alanyl-D-alanine; rate law Michaelis-Menten; pH 7.8, 25 °C; concentration(UDP-N-acetylmuramoyl-L-alanyl-D-glutamyl-L-lysyl-D-alanyl-D-alanine) 6e-06 to 0.0002 M, Vmax 2.833e-12 mol/s, Km(UDP-N-acetylmuramoyl-L-alanyl-D-glutamyl-L-lysyl-D-alanyl-D-alanine) 5.5e-05 M
  UDP-N-acetylmuramoyl-L-alanyl-D-glutamyl-L-lysyl-D-alanyl-D-alanine + Undecaprenyl phosphate => UMP + Undecaprenyl-diphospho-N-acetylmuramoyl-L-alanyl-D-glutamyl-L-lysyl-D-alanyl-D-alanine; inhibited by UDP-N-acetylmuramoyl-L-alanyl-D-glutamyl-L-lysyl-D-alanyl-D-glycine; rate law Competitive inhibition; pH 7.8, 25 °C; Ki(UDP-N-acetylmuramoyl-L-alanyl-D-glutamyl-L-lysyl-D-alanyl-D-glycine) 8.4e-05 M